Reaction: dGTP <-> dGTP (SABIO-RK)

Saccharomyces cerevisiae: enzyme, GGC1 (P38988). Source: Identification of the mitochondrial GTP/GDP transporter in Saccharomyces cerevisiae (PMID 14998997).
  - dGTP => dGTP